# NE (made or released through uptake)
Organism: Homo sapiens

Receptors in cell-cell communication lists:
- SLC6A2 (Sodium-dependent noradrenaline transporter): listed by NeuronChatDB; Neurotransmitter